Reaction: guanosine(34) in tRNA (MNXM1090053) + queuine (MNXM1104274) = queuosine(34) in tRNA (MNXM1563408) + guanine (MNXM733114)
Not balanced or not checked.
Compounds:
- guanosine(34) in tRNA (MNXM1090053; rheaG:10341)
- queuine (MNXM1104274; chebi:17433), C12H15N5O3, charge 0, SMILES NC1=NC2=C(C(=O)N1)C(CN[C@H]1C=C[C@H](O)[C@@H]1O)=CN2
- queuosine(34) in tRNA (MNXM1563408; rheaG:18571)
- guanine (MNXM733114; chebi:16235), C5H5N5O, charge 0, SMILES NC1=NC2=C(N=CN2)C(=O)N1

The same reaction in each source database:
- Rhea: guanosine(34) in tRNA + queuine = queuosine(34) in tRNA + guanine

Names: tRNA-guanosine(34) queuine transglycosylase
EC numbers: 2.4.2.64 (tRNA-guanosine(34) queuine transglycosylase)
Source identifiers: Rhea 16633
MetaNetX MNXR165817
